KEGG pathway enrichment analysis and pathway map for RA
Identification of differentially expressed genes, signaling pathways and immune infiltration in rheumatoid arthritis by integrated bioinformatics analysis. Yanzhi Ge, et al. Hereditas. 2021;158:5. PMC7784358, F5

Automatic matches of the figure's words to Homo sapiens gene names (unchecked): CCL2, CCL3, CCL20, ELL, CTLA4, LTB, PTER, IL6, CTSL, PTH, CTSK, 100187907
Automatic matches of the figure's words to Mus musculus gene names (unchecked): Ccl2, Ccl3, Ccl20, Ell, El1, Ctla4, Ltb, Pter, Il6, ci, Ctsl, Pth, Ctsk
